nitrilotriacetate,FMNH2:oxygen oxidoreductase (glyoxylate-forming)
KEGG reaction R09798

Equation
Nitrilotriacetic acid + Reduced FMN + Oxygen <=> Iminodiacetate + Glyoxylate + FMN + H2O

Compounds
H2O (C00001, H2O)
Oxygen (C00007, O2)
Glyoxylate (C00048, C2H2O3)
FMN (C00061, C17H21N4O9P)
Reduced FMN (C01847, C17H23N4O9P)
Nitrilotriacetic acid (C14695, C6H9NO6)
Iminodiacetate (C19911, C4H7NO4)

Substrate-product pairs
FMN / Reduced FMN (RC00126)
Nitrilotriacetic acid / Iminodiacetate (RC01349)
Glyoxylate / Nitrilotriacetic acid (RC02660)

Enzymes
nitrilotriacetate monooxygenase (EC 1.14.14.10)

Comment
FMN is re-reduced by NADH (see R05705)

Cross-references
RHEA: 31362
